Pathway: 1-deoxy-D-xylulose 5-phosphate biosynthesis
Organism: Picosynechococcus sp. (strain ATCC 27264 / PCC 7002 / PR-6) (Agmenellum quadruplicatum)

Class: Metabolic intermediate biosynthesis

Sub-pathway: 1-deoxy-D-xylulose 5-phosphate from D-glyceraldehyde 3-phosphate and pyruvate
Step 1 of 1: 1-deoxy-D-xylulose-5-phosphate synthase, gene dxs (SYNPCC7002_A1172), UniProt B1XKC5, EC 2.2.1.7
  D-glyceraldehyde 3-phosphate + pyruvate + H(+) = 1-deoxy-D-xylulose 5-phosphate + CO2 [RHEA:12605]
  Cofactors: Mg(2+), thiamine diphosphate
  Function: Catalyzes the acyloin condensation reaction between C atoms 2 and 3 of pyruvate and glyceraldehyde 3-phosphate to yield 1-deoxy-D-xylulose-5-phosphate (DXP).
  Evidence for the pathway: by sequence model
